pentose phosphate pathway (partial)

Organism: Mycoplasma genitalium G37
Source: MgenCyc 16.0

Identifier: P21_PWY
Pathway class: Pathway
